MNXR177961: RXNQT-4336.c

Reaction: 6-(methylsulfinyl)hexyl-glucosinolate (MNXM14992) = 6-(methylsulfanyl)hexyl-glucosinolate (MNXM737688)
Not balanced or not checked.
Compounds:
- 6-(methylsulfinyl)hexyl-glucosinolate (MNXM14992; metacycM:CPDQT-288), C14H26NO10S3, charge -1, SMILES CS(=O)CCCCCC/C(=N/OS(=O)(=O)[O-])S[C@@H]1O[C@H](CO)[C@@H](O)[C@H](O)[C@H]1O
- 6-(methylsulfanyl)hexyl-glucosinolate (MNXM737688; metacycM:CPDQT-420), C14H26NO9S3, charge -1, SMILES CSCCCCCC/C(=N/OS(=O)(=O)[O-])S[C@@H]1O[C@H](CO)[C@@H](O)[C@H](O)[C@H]1O

The same reaction in each source database:
- ModelSEED rxn27062 (RXNQT-4336.c): Glucolesquerellin = 6-methylsulfinylhexyl glucosinolate
